MNXR170979: reaction in the MetaNetX namespace

Reaction: AH2 + all-trans-retinol = A + all-trans-7,8-dihydroretinol
Not balanced or not checked.
Compounds:
- AH2 (MNXM1105763; chebi:17499), H4*, charge 0, SMILES [H][*]([H])([H])[H]
- all-trans-retinol (MNXM1363773; chebi:17336), C20H30O, charge 0, SMILES CC1=C(/C=C/C(C)=C/C=C/C(C)=C/CO)C(C)(C)CCC1
- A (MNXM35; chebi:13193), H4*, charge 0, SMILES [H][*]([H])([H])[H]
- all-trans-7,8-dihydroretinol (MNXM491201; chebi:132173), C20H32O, charge 0, SMILES CC1=C(CC/C(C)=C/C=C/C(C)=C/CO)C(C)(C)CCC1

The same reaction in each source database:
- Rhea 57732: all-trans-7,8-dihydroretinol + A = all-trans-retinol + AH2
